Pathway figure: Intracellular lipid flux and membrane microdomains as organizing principles in inflammatory cell signaling
Paper: Intracellular lipid flux and membrane microdomains as organizing principles in inflammatory cell signaling. Michael B. Fessler, et al. J Immunol. ;187(4):1529-1535. PMC3151145, F1
Text mining of the figure suggests these Homo sapiens genes: CD14, LDLR, CD36, ABCG1, TLR4, NPC1, NPC2, HMGCR, ACAT1

Caption: Cholesterol synthesized in the endoplasmic reticulum (ER) by HMG CoA reductase (HMGCR) or internalized via scavenger receptors (CD36, SR-A) or low density lipoprotein receptor (LDLR), is assembled into nascent rafts in the Golgi apparatus for caveolin- and Niemann Pick C1 protein (NPC1)-dependent transfer to the plasma membrane. NPC1 together with NPC2 also regulates endosomal recycling of cholesterol to the plasma membrane. In turn, cholesterol is effluxed either by simple diffusion or via transporters (ATP Binding Cassette [ABC]A1, ABCG1, SR-BI) to extracellular acceptors (apolipoprotein [apo]A-I, high density lipoprotein [HDL]), and also likely equilibrates with non-raft regions. Cholesterol esterification is regulated in the cytosol by cholesterol ester hydrolase (CEH) and in the ER by acyl-coenzyme A:cholesterol acyltransferase 1 (ACAT1). Raft cholesterol/abundance and abundance of LPS recognition proteins (CD14, TLR4) are regulated by cholesterol flux through this pathway.
